MNXR165051: 3,5,6-trichloropyridin-2-ol,FADH2:oxygen oxidoreductase (dechlorinating)

Reaction: FADH2 (MNXM1105762) + 3,5,6-trichloropyridin-2-ol (MNXM117249) + H(+) (MNXM1) + O2 (MNXM735438) = FAD (MNXM1364149) + 3,6-dichloropyridine-2,5-dione (MNXM147763) + chloride (MNXM735978) + H2O (WATER)
Mass and charge balanced.
Compounds:
- FADH2 (MNXM1105762; chebi:58307), C27H33N9O15P2, charge -2, SMILES CC1=CC2=C(C=C1C)N(C[C@H](O)[C@H](O)[C@H](O)COP(=O)([O-])OP(=O)([O-])OC[C@H]1O[C@@H](N3C=NC4=C3N=CN=C4N)[C@H](O)[C@@H]1O)C1=C(N2)C(=O)NC(=O)N1
- 3,5,6-trichloropyridin-2-ol (MNXM117249; chebi:143794), C5H2Cl3NO, charge 0, SMILES OC1=NC(Cl)=C(Cl)C=C1Cl
- H(+) (MNXM1; mnx:PROTON), H, charge 1, SMILES [H+]
- O2 (MNXM735438; chebi:15379), O2, charge 0, SMILES O=O
- FAD (MNXM1364149; chebi:57692), C27H33N9O15P2, charge 0, SMILES CC1=CC2=C(C=C1C)N(C[C@H](O)[C@H](O)[C@H](O)COP(=O)(O)OP(=O)(O)OC[C@H]1O[C@@H](N3C=NC4=C3N=CN=C4N)[C@H](O)[C@@H]1O)C1=NC(=O)NC(=O)C1=N2
- 3,6-dichloropyridine-2,5-dione (MNXM147763; chebi:144868), C5HCl2NO2, charge 0, SMILES O=C1C=C(Cl)C(=O)N=C1Cl
- chloride (MNXM735978; chebi:17996), Cl, charge -1, SMILES [Cl-]
- H2O (WATER; mnx:WATER), H2O, charge 0, SMILES [H]O[H]
EC numbers: 1.14.14.172 (3,5,6-trichloropyridin-2-ol monooxygenase)

The same reaction in each source database:
- KEGG R12617 (3,5,6-trichloropyridin-2-ol,FADH2:oxygen oxidoreductase (dechlorinating)): 3,5,6-Trichloropyridin-2-ol + FADH2 + Oxygen <=> 3,6-Dichloropyridine-2,5-dione + Cl- + FAD + H2O
- MetaCyc RXN-20730: 3,5,6-trichloropyridine-2-ol + FADH2 + dioxygen => 3,6-dichloropyridine-2,5-dione + FAD + chloride + H2O + 2 H+
- Rhea 22264: 3,5,6-trichloropyridin-2-ol + FADH2 + O2 = 3,6-dichloropyridine-2,5-dione + FAD + chloride + H2O + 2 H(+)
- ModelSEED rxn40884: O2 + FADH2 + 2,3,5-trichloro-6-hydroxypyridine = H2O + FAD + H+ + Cl- + 3,6-dichloropyridine-2,5-dione
